Organism: Nitrosomonas eutropha (strain DSM 101675 / C91 / Nm57)

Member: S-adenosylmethionine:tRNA ribosyltransferase-isomerase, gene queA (Neut_1430), UniProt Q0AG56, EC 2.4.99.17
  7-aminomethyl-7-carbaguanosine(34) in tRNA + S-adenosyl-L-methionine = epoxyqueuosine(34) in tRNA + adenine + L-methionine + 2 H(+) [RHEA:32155]
  Location: Cytoplasm
  Evidence for the pathway: by sequence model
Member: NADPH-dependent 7-cyano-7-deazaguanine reductase, gene queF (Neut_2123), UniProt Q0AE87, EC 1.7.1.13
  7-aminomethyl-7-carbaguanine + 2 NADP(+) = 7-cyano-7-carbaguanine + 2 NADPH + 3 H(+) [RHEA:13409]
  Location: Cytoplasm
  Function: Catalyzes the NADPH-dependent reduction of 7-cyano-7-deazaguanine (preQ0) to 7-aminomethyl-7-deazaguanine (preQ1).
  Evidence for the pathway: by sequence model
Member: Queuine tRNA-ribosyltransferase, gene tgt (Neut_1431), UniProt Q0AG55, EC 2.4.2.29
  7-aminomethyl-7-carbaguanine + guanosine(34) in tRNA = 7-aminomethyl-7-carbaguanosine(34) in tRNA + guanine [RHEA:24104]
  Cofactors: Zn(2+)
  Function: Catalyzes the base-exchange of a guanine (G) residue with the queuine precursor 7-aminomethyl-7-deazaguanine (PreQ1) at position 34 (anticodon wobble position) in tRNAs with GU(N) anticodons (tRNA-Asp, -Asn, -His and -Tyr). Catalysis occurs through a double-displacement mechanism. The nucleophile active site attacks the C1' of nucleotide 34 to detach the guanine base from the RNA, forming a covalent enzyme-RNA intermediate. The proton acceptor active site deprotonates the incoming PreQ1, allowing a nucleophilic attack on the C1' of the ribose to form the product. After dissociation, two additional enzymatic reactions on the tRNA convert PreQ1 to queuine (Q), resulting in the hypermodified nucleoside queuosine (7-(((4,5-cis-dihydroxy-2-cyclopenten-1-yl)amino)methyl)-7-deazaguanosine).
  Evidence for the pathway: by sequence model

Pathway: tRNA-queuosine biosynthesis (trna modification) in Nitrosomonas eutropha (strain DSM 101675 / C91 / Nm57).
